CMTR1 (FtsJ methyltransferase domain containing 2)
Signalling relations curated in SPIKE. Organism: Homo sapiens.

Upstream: MYC inhibits (-) CMTR1 by transcription regulation. MYC putative target genes [Zeller 2006, PMID 17093053]